Va:Xa complex (prothrombinase) (Va:Xa complex (prothrombinase) [plasma membrane])
Signalling relations curated in SPIKE. Organism: Homo sapiens.
Generated from Reactome Va_Xa_complex__prothrombinase___plasma_membrane_1

Complex with members: F10, F5